CLE40
Organism: Arabidopsis thaliana
Protein name: CLAVATA3/ESR (CLE)-related protein 40

Receptors in cell-cell communication lists:
1. AT2G23950: listed by PlantPhoneDB; from literature
2. BAM1 (Leucine-rich repeat receptor-like serine/threonine-protein kinase BAM1): listed by PlantPhoneDB; from literature
3. BAM2 (Leucine-rich repeat receptor-like serine/threonine-protein kinase BAM2): listed by PlantPhoneDB; from literature
4. CCR3 (Putative serine/threonine-protein kinase-like protein CCR3): listed by PlantPhoneDB; from STRING
5. CLV1 (Receptor protein kinase CLAVATA1): listed by PlantPhoneDB; from STRING; from literature
6. CLV2 (Receptor-like protein CLAVATA2): listed by PlantPhoneDB; from STRING; from literature
7. CR4: listed by PlantPhoneDB; from STRING; from literature
8. CRN (Inactive leucine-rich repeat receptor-like protein kinase CORYNE): listed by PlantPhoneDB; from STRING; from literature
9. PXY: listed by PlantPhoneDB; from STRING
10. RPK2 (LRR receptor-like serine/threonine-protein kinase RPK2): listed by PlantPhoneDB; from STRING